Il18: innate immunity interactions
Curated in InnateDB. Organism: Mus musculus.

A2M interacts with Il18 (physical association). comigration in non denaturing gel electrophoresis, PMID 17725582
Cleavage reaction involving CASP1 and Il18 (cleavage; CASP1 as enzyme, Il18 as enzyme target). protease assay, PMID 9121587
Fos interacts with Il18 (physical association; Il18 dna). unspecified method, PMID 10975835; electrophoretic mobility supershift assay, macrophage, ascites, PMID 10975835
Il18 interacts with Irf1 (physical association; Il18 dna). electrophoretic mobility supershift assay, macrophage, ascites, PMID 10975835
Il18 interacts with Irf8 (physical association; Irf8 dna, Il18 dna). unspecified method, PMID 15850451; electrophoretic mobility supershift assay, macrophage, ascites, PMID 10975835
Il18 interacts with Jun (physical association; Il18 dna). unspecified method, PMID 10975835; electrophoretic mobility supershift assay, macrophage, ascites, PMID 10975835